Reaction: NAD+ + 2 Coenzyme A <-> NADH + H+ + CoA-disulfide (SABIO-RK)

Bacillus anthracis: CoA-disulfide reductase (EC 1.8.1.14), Q81UT5. Source: Pyridine nucleotide complexes with Bacillus anthracis coenzyme A-disulfide reductase: a structural analysis of dual NAD(P)H specificity (PMID 18399646).
  CoA-disulfide + NADH + H+ => NAD+ + Coenzyme A; recombinant; pH 7, 25 °C; concentration(NADH) 5e-07 to 2e-05 M, concentration(CoA-disulfide) 5e-07 to 4e-05 M, kcat 27 s^-1, kcat/Km(NADH) 2.7e+07 M^-1 s^-1, Km(NADH) 1e-06 M, concentration(unknown compound) 5e-08 M, Km(CoA-disulfide) 2e-06 M
  H+ + CoA-disulfide + NADH => NAD+ + Coenzyme A
  H+ + NADH + CoA-disulfide => NAD+ + Coenzyme A
Pyrococcus horikoshii: CoA-disulfide reductase (EC 1.8.1.14).
  NADH + CoA-disulfide + H+ => Coenzyme A + NAD+; recombinant; pH 7.5, 75 °C; concentration(CoA-disulfide) 0.0002 M, Km(NADH) 7.3e-05 M, kcat 8.1 s^-1
Staphylococcus aureus: CoA-disulfide reductase (EC 1.8.1.14), cdr (O52582). Source: Coenzyme A-disulfide reductase from Staphylococcus aureus: evidence for asymmetric behavior on interaction with pyridine nucleotides (PMID 10052943).
  H+ + NADH + CoA-disulfide => NAD+ + Coenzyme A; recombinant; pH 7, 25 °C; concentration(NADH) 0.0001 M, concentration(CoA-disulfide) 6e-05 M, kcat 4 ± 0.5 s^-1